Pathway figure: Synthesis Pathway for DP-C-1 adapted from reference
Paper: PMC13084866
